Pathway figure: mTORC1 is activated by amino acids, such as leucine, HMB, and arginine
Paper: Regulation of Skeletal Muscle Function by Amino Acids. Yasutomi Kamei, et al. Nutrients. 2020 Jan;12(1):261. PMC7019684, F2
Automatic matches of the figure's words to Homo sapiens gene names (unchecked): CASTOR1, FOXO1, EIF4E, ULK1, BNIP3

Caption: mTORC1 is activated by amino acids, such as leucine, HMB, and arginine. mTORC1 phosphorylates substrates, such as 4EBP and S6K, and increases protein synthesis. Moreover, in the presence of these amino acids, mTORC1 suppresses starvation signals, such as autophagy. Amino acids (leucine, HMB, and arginine) can activate Akt, leading to mTORC1 activation and FOXO1 suppression [,,,]. FOXO1 is a transcription factor that induces muscle atrophy. Suppression of FOXO1 transcriptional activity leads to decreased autophagy. Leucine interacts with Sestrin 1 or Sestrin 2 [,], and arginine interacts with CASTOR1 and activates mTORC1 []. The nature of the molecules involved in the amino acid-mediated pathway (e.g., the differences among leucine, HMB, and arginine) warrants further clarification. Leu, leucine; HMB, β-hydroxy-β-methylbutyrate; Arg, arginine; mTORC1, mammalian target of rapamycin complex 1; CASTOR1, cytosolic arginine sensor for mTORC1 subunit 1; FOXO1, forkhead box protein O1; S6K, S6 kinase; eIF4E, eukaryotic initiation factor 4E; 4EBP, eIF4E-binding protein; ULK1, unc-51 like autophagy activating kinase; BNIP3, Bcl-2 19 kDa interacting protein 3; MuRF1, muscle RING-finger protein-1.
